A drug

## Properties
Formula: C17H17Cl2N. HCl
Exact mass: 341.0505
Mol weight: 342.69

## Efficacy
Antidepressant, Selective serotonin reuptake inhibitor (SSRI)

## Diseases
Major depressive disorder
Obsessive-compulsive disorder
Panic disorder
Social anxiety disorder

## Targets
SLC6A4 (HTT)

## Pathways of the targets
Serotonergic synapse (hsa04726)

## Metabolism
Enzyme: CYP2C19, CYP2C9, CYP2B6, CYP3A4

## Class
Neuropsychiatric agent
DG01659  Selective serotonin reuptake inhibitor (SSRI)
Metabolizing enzyme substrate
DG02919  CYP2B6 substrate
DG01642  CYP2C9 substrate
DG01639  CYP2C19 substrate
DG01633  CYP3A/CYP3A4 substrate
DG02913  CYP3A4 substrate

This drug is Sertraline hydrochloride (JAN/USP).
KEGG drug D00825
Also called: Zoloft (TN)

## Products
SERTRALINE (A-S Medication Solutions), SERTRALINE (A-S Medication Solutions), SERTRALINE (A-S Medication Solutions), SERTRALINE (A-S Medication Solutions), SERTRALINE (A-S Medication Solutions), SERTRALINE (A-S Medication Solutions), SERTRALINE (A-S Medication Solutions), SERTRALINE (Aphena Pharma Solutions - Tennessee), SERTRALINE (Aphena Pharma Solutions - Tennessee), SERTRALINE (AvPAK), SERTRALINE (Bryant Ranch Prepack), SERTRALINE (Bryant Ranch Prepack), SERTRALINE (Bryant Ranch Prepack), SERTRALINE (Exelan Pharmaceuticals), SERTRALINE (Heritage Pharmaceuticals Inc. d/b/a Avet Pharmaceuticals), SERTRALINE (NuCare Pharmaceuticals), SERTRALINE (NuCare Pharmaceuticals), SERTRALINE (Proficient Rx LP), SERTRALINE (Quality Care Products), SERTRALINE (REMEDYREPACK), SERTRALINE (REMEDYREPACK), SERTRALINE (REMEDYREPACK), SERTRALINE (REMEDYREPACK), SERTRALINE (REMEDYREPACK), SERTRALINE (ST. MARY'S MEDICAL PARK PHARMACY), SERTRALINE HCL (Amneal Pharmaceuticals NY LLC), SERTRALINE HCL (Biocon Pharma), SERTRALINE HCL (Direct_Rx), SERTRALINE HYDROCHLORIDE (A-S Medication Solutions), SERTRALINE HYDROCHLORIDE (A-S Medication Solutions), SERTRALINE HYDROCHLORIDE (A-S Medication Solutions), SERTRALINE HYDROCHLORIDE (A-S Medication Solutions), SERTRALINE HYDROCHLORIDE (A-S Medication Solutions), SERTRALINE HYDROCHLORIDE (A-S Medication Solutions), SERTRALINE HYDROCHLORIDE (A-S Medication Solutions), SERTRALINE HYDROCHLORIDE (A-S Medication Solutions), SERTRALINE HYDROCHLORIDE (A-S Medication Solutions), SERTRALINE HYDROCHLORIDE (A-S Medication Solutions), SERTRALINE HYDROCHLORIDE (A-S Medication Solutions), SERTRALINE HYDROCHLORIDE (A-S Medication Solutions), SERTRALINE HYDROCHLORIDE (A-S Medication Solutions), SERTRALINE HYDROCHLORIDE (A-S Medication Solutions), SERTRALINE HYDROCHLORIDE (A-S Medication Solutions), SERTRALINE HYDROCHLORIDE (A-S Medication Solutions), SERTRALINE HYDROCHLORIDE (A-S Medication Solutions), SERTRALINE HYDROCHLORIDE (A-S Medication Solutions), SERTRALINE HYDROCHLORIDE (A-S Medication Solutions), SERTRALINE HYDROCHLORIDE (A-S Medication Solutions), SERTRALINE HYDROCHLORIDE (ANI Pharmaceuticals), SERTRALINE HYDROCHLORIDE (Accord Healthcare), SERTRALINE HYDROCHLORIDE (Advanced Rx Pharmacy of Tennessee), SERTRALINE HYDROCHLORIDE (Advanced Rx Pharmacy of Tennessee), SERTRALINE HYDROCHLORIDE (Alvogen), SERTRALINE HYDROCHLORIDE (American Health Packaging), SERTRALINE HYDROCHLORIDE (Aphena Pharma Solutions - Tennessee), SERTRALINE HYDROCHLORIDE (Aphena Pharma Solutions - Tennessee), SERTRALINE HYDROCHLORIDE (Aphena Pharma Solutions - Tennessee), SERTRALINE HYDROCHLORIDE (Aphena Pharma Solutions - Tennessee), SERTRALINE HYDROCHLORIDE (Aphena Pharma Solutions - Tennessee), SERTRALINE HYDROCHLORIDE (Ascent Pharmaceuticals), SERTRALINE HYDROCHLORIDE (Asclemed USA), SERTRALINE HYDROCHLORIDE (Aurobindo Pharma Limited), SERTRALINE HYDROCHLORIDE (Aurobindo Pharma Limited), SERTRALINE HYDROCHLORIDE (Aurobindo Pharma Limited), SERTRALINE HYDROCHLORIDE (AvPAK), SERTRALINE HYDROCHLORIDE (Bryant Ranch Prepack), SERTRALINE HYDROCHLORIDE (Bryant Ranch Prepack), SERTRALINE HYDROCHLORIDE (Bryant Ranch Prepack), SERTRALINE HYDROCHLORIDE (Bryant Ranch Prepack), SERTRALINE HYDROCHLORIDE (Bryant Ranch Prepack), SERTRALINE HYDROCHLORIDE (Bryant Ranch Prepack), SERTRALINE HYDROCHLORIDE (Bryant Ranch Prepack), SERTRALINE HYDROCHLORIDE (Bryant Ranch Prepack), SERTRALINE HYDROCHLORIDE (Bryant Ranch Prepack), SERTRALINE HYDROCHLORIDE (Bryant Ranch Prepack), SERTRALINE HYDROCHLORIDE (Bryant Ranch Prepack), SERTRALINE HYDROCHLORIDE (Bryant Ranch Prepack), SERTRALINE HYDROCHLORIDE (Bryant Ranch Prepack), SERTRALINE HYDROCHLORIDE (Bryant Ranch Prepack), SERTRALINE HYDROCHLORIDE (Camber Pharmaceuticals), SERTRALINE HYDROCHLORIDE (Cardinal Health 107), SERTRALINE HYDROCHLORIDE (Cardinal Health 107), SERTRALINE HYDROCHLORIDE (Cipla USA), SERTRALINE HYDROCHLORIDE (Cipla USA), SERTRALINE HYDROCHLORIDE (Coupler LLC), SERTRALINE HYDROCHLORIDE (DIRECT RX), SERTRALINE HYDROCHLORIDE (Dr. Reddy's Laboratories), SERTRALINE HYDROCHLORIDE (Granules Pharmaceuticals), SERTRALINE HYDROCHLORIDE (Legacy Pharmaceutical Packaging), SERTRALINE HYDROCHLORIDE (Lupin Pharmaceuticals), SERTRALINE HYDROCHLORIDE (Major Pharmaceuticals), SERTRALINE HYDROCHLORIDE (Mylan Pharmaceuticals), SERTRALINE HYDROCHLORIDE (NCS HealthCare of KY), SERTRALINE HYDROCHLORIDE (NorthStar Rx LLC), SERTRALINE HYDROCHLORIDE (NorthStar Rx LLC), SERTRALINE HYDROCHLORIDE (Northwind Health Company), SERTRALINE HYDROCHLORIDE (Northwind Health Company), SERTRALINE HYDROCHLORIDE (Northwind Health Company), SERTRALINE HYDROCHLORIDE (NuCare Pharmaceuticals), SERTRALINE HYDROCHLORIDE (NuCare Pharmaceuticals), SERTRALINE HYDROCHLORIDE (NuCare Pharmaceuticals), SERTRALINE HYDROCHLORIDE (NuCare Pharmaceuticals), SERTRALINE HYDROCHLORIDE (NuCare Pharmaceuticals), SERTRALINE HYDROCHLORIDE (NuCare Pharmaceuticals), SERTRALINE HYDROCHLORIDE (PD-Rx Pharmaceuticals), SERTRALINE HYDROCHLORIDE (PD-Rx Pharmaceuticals), SERTRALINE HYDROCHLORIDE (PD-Rx Pharmaceuticals), SERTRALINE HYDROCHLORIDE (PD-Rx Pharmaceuticals), SERTRALINE HYDROCHLORIDE (PD-Rx Pharmaceuticals), SERTRALINE HYDROCHLORIDE (PD-Rx Pharmaceuticals), SERTRALINE HYDROCHLORIDE (PD-Rx Pharmaceuticals), SERTRALINE HYDROCHLORIDE (PD-Rx Pharmaceuticals), SERTRALINE HYDROCHLORIDE (Preferred Pharmaceuticals), SERTRALINE HYDROCHLORIDE (Preferred Pharmaceuticals), SERTRALINE HYDROCHLORIDE (Preferred Pharmaceuticals), SERTRALINE HYDROCHLORIDE (Preferred Pharmaceuticals), SERTRALINE HYDROCHLORIDE (Preferred Pharmaceuticals), SERTRALINE HYDROCHLORIDE (Preferred Pharmaceuticals), SERTRALINE HYDROCHLORIDE (Preferred Pharmaceuticals), SERTRALINE HYDROCHLORIDE (Proficient Rx LP), SERTRALINE HYDROCHLORIDE (Proficient Rx LP), SERTRALINE HYDROCHLORIDE (Proficient Rx LP), SERTRALINE HYDROCHLORIDE (Proficient Rx LP), SERTRALINE HYDROCHLORIDE (Proficient Rx LP), SERTRALINE HYDROCHLORIDE (Proficient Rx LP), SERTRALINE HYDROCHLORIDE (Proficient Rx LP), SERTRALINE HYDROCHLORIDE (QPharma), SERTRALINE HYDROCHLORIDE (QPharma), SERTRALINE HYDROCHLORIDE (Quality Care Products LLC), SERTRALINE HYDROCHLORIDE (Quallent Pharmaceuticals Health LLC), SERTRALINE HYDROCHLORIDE (REMEDYREPACK), SERTRALINE HYDROCHLORIDE (REMEDYREPACK), SERTRALINE HYDROCHLORIDE (REMEDYREPACK), SERTRALINE HYDROCHLORIDE (REMEDYREPACK), SERTRALINE HYDROCHLORIDE (REMEDYREPACK), SERTRALINE HYDROCHLORIDE (REMEDYREPACK), SERTRALINE HYDROCHLORIDE (REMEDYREPACK), SERTRALINE HYDROCHLORIDE (Rising Pharma Holdings), SERTRALINE HYDROCHLORIDE (ST. MARY'S MEDICAL PARK PHARMACY), SERTRALINE HYDROCHLORIDE (ScieGen Pharmaceuticals), SERTRALINE HYDROCHLORIDE (St. Mary's Medical Park Pharmacy), SERTRALINE HYDROCHLORIDE (St. Mary's Medical Park Pharmacy), SERTRALINE HYDROCHLORIDE (St. Mary's Medical Park Pharmacy), SERTRALINE HYDROCHLORIDE (St. Mary's Medical Park Pharmacy), SERTRALINE HYDROCHLORIDE (XLCare Pharmaceuticals), SERTRALINE HYDROCHLORIDE (Zydus Lifesciences Limited), SERTRALINE HYDROCHLORIDE (Zydus Pharmaceuticals (USA))

## Classification
Anatomical Therapeutic Chemical (ATC) classification > N NERVOUS SYSTEM > N06 PSYCHOANALEPTICS > N06A ANTIDEPRESSANTS > N06AB Selective serotonin reuptake inhibitors > N06AB06 Sertraline
USP drug classification > Antidepressants > SSRIs/SNRIs (Selective Serotonin Reuptake Inhibitors/Serotonin and Norepinephrine Reuptake Inhibitors) > Sertraline
USP drug classification > Anxiolytics > SSRIs/SNRIs (Selective Serotonin Reuptake Inhibitors/Serotonin and Norepinephrine Reuptake Inhibitors) > Sertraline
Therapeutic category of drugs in Japan > 1  Agents affecting nervous system and sensory organs > 11  Agents affecting central nervous system > 117  Psychotropics > 1179  Others
Drug groups > Neuropsychiatric agent > DG01659  Selective serotonin reuptake inhibitor (SSRI) > DG00945  Sertraline
Drug groups > Metabolizing enzyme substrate > DG02919  CYP2B6 substrate > DG00945  Sertraline
Drug groups > Metabolizing enzyme substrate > DG01642  CYP2C9 substrate > DG00945  Sertraline
Drug groups > Metabolizing enzyme substrate > DG01639  CYP2C19 substrate > DG00945  Sertraline
Drug groups > Metabolizing enzyme substrate > DG01633  CYP3A/CYP3A4 substrate > DG02913  CYP3A4 substrate > DG00945  Sertraline
Drug classes > Neuropsychiatric agent > DG01659  Selective serotonin reuptake inhibitor (SSRI)
Target-based classification of drugs > Transporters > Solute carrier family > SLC6 > SLC6A4 (HTT)
New drug approvals in Japan [br08318.html] > Drugs with new active ingredients
Drug metabolizing enzymes and transporters [br08309.html] > Drug metabolizing enzymes

## Comment
Therapeutic category: 1179
ATC code: N06AB06
Chemical structure group: DG00945
Product (DG00945): D00825<JP/US>

## Cross-references
CAS: 79559-97-0
PubChem: 7847890
ChEBI: 9124
LigandBox: D00825
NIKKAJI: J535.137E
